ciliary-associated calcium-binding coiled-coil protein 1
KEGG ortholog K25644
Symbol: CABCOCO1

Genes in model organisms:
  Homo sapiens (human): CABCOCO1
  Rattus norvegicus (rat): Cabcoco1
